Automatic matches of the figure's words to Homo sapiens gene names (unchecked): CCL2, TRAF6, FRK
Automatic matches of the figure's words to Mus musculus gene names (unchecked): Ccl2, Traf6, Frk

Caption: Chronic phase-CHIKV mediated joint pathology: in the joints, osteoblast cells (Bone-forming cells) are susceptible to CHIKV infection causing over-expression of IL-6 and RANKL and inhibition of osteoprotegerin (OPG). Also, fibroblast-like synoviocytes (HFLS) that are present in the synovial membrane lining the synovial joints, secrete enhanced levels of RANKL, IL-6, IL-8, and (MCP-1), upon CHIKV infection resulting in higher RANKL: OPG ratio, which favors osteoclast formation from precursor cells. RANKL and OPG maintain bone homeostasis as RANKL promotes osteoclastogenesis. RANKL recruits TRAF6 which induces auto amplification of NFATc1 (a transcription factor) via NF-κB and c-fos pathway and dependent on calcium signaling of ITAMs clastogenesis. NFATc1 in complex with AP-1 regulates the expression of genes involved in osteoclast differentiation e.g., calcitonin receptor, cathepsin K, and β3 integrin. Secretion of IL-1 and TNF-α by CHIKV infected resident macrophages phosphorylate JNK and ERK which in turn activates AP-1 family member, c-jun, which dimerize with c-fos and induce transcription of matrix metalloproteinases (MMP) that degrades components of extracellular matrix by collagenase activity.
Paper: Disease Resolution in Chikungunya—What Decides the Outcome?. Priyanshu Srivastava, et al. Front Immunol. 2020;11:695. PMC7198842, F3
Pathway figure: Chronic phase-CHIKV mediated joint pathology: in the joints, osteoblast cells (Bone-forming cells) are susceptible to CHIKV infection causing over-expression of IL-6 and RANKL and inhibition of osteoprotegerin (OPG)
